SynGO synapse annotation of Kcnc4
Organism: Rattus norvegicus
Type: Gene Ontology causal activity model
Rationale: Immunostaining in Calyx in wistar Rats. 21/2/2017 Pim: -Authors conclude presynaptic localization in the legend of Fig 5: " Immunofluorescence signals of Kv channels that overlapped with synaptophysin signals were taken as **presynaptic signals**, and their averaged intensities were determined by densitometric measurements (filled columns). " -"Integral" term derived form the TM domains in KCNC4.. Experimental description: MM: Immunocytochemistry. Wistar rats (13-15 d old) were anesthetized with Nembutal and transcardially perfused with a fixative (4% parafor- maldehyde and 0.1% picric acid in 0.1 M sodium phosphate, pH 7.4). After fixation, rats were decapitated, and tissue blocks of the brainstem including the MNTB region were removed for postfixation for 1 d at 4°C

Annotated activities:
1. activity of Kcnc4 [confocal microscopy, immunodetection assay: PMID 14614103]
   occurs in: presynaptic membrane (part of calyx of Held) [PMID 14614103]

Gene products: Kcnc4